sitaxsentan
Homo sapiens, Comparative Toxicogenomics Database, MeSH C106276

Sitaxsentan results in decreased activity of protein:
- ABCB11 (PMID 23956101)
- CYP3A4 (PMID 23721565)

Interactions in context:
- sitaxsentan inhibits the reaction [CYP2C19 protein results in increased metabolism of Mephenytoin] (PMID 23721565)
- sitaxsentan inhibits the reaction [CYP2C8 protein results in increased metabolism of Paclitaxel] (PMID 23721565)
- sitaxsentan inhibits the reaction [CYP2C9 protein results in increased metabolism of Diclofenac] (PMID 23721565)
- sitaxsentan binds to and results in decreased activity of EDNRA protein (PMID 16219361)
- sitaxsentan inhibits the reaction [Glucose results in increased expression of FN1 mRNA] (PMID 12388107)
- sitaxsentan inhibits the reaction [Glucose results in increased activity of RELA protein] (PMID 12388107)
